Daunorubicin (part 2 of 2)
Homo sapiens, Comparative Toxicogenomics Database, MeSH D003630

- CAT protein affects the susceptibility to Daunorubicin (PMID 11178967)
- 8-prenylnaringenin inhibits the reaction [CBR1 protein results in increased metabolism of Daunorubicin] (PMID 30849340)
- CBR1 gene SNP results in decreased metabolism of Daunorubicin (PMID 19204081)
- CBR1 protein results in increased metabolism of Daunorubicin (PMID 30849340)
- CBR1 protein results in increased reduction of Daunorubicin (PMID 18579125, 25541467)
- [CBR1 protein results in increased reduction of Daunorubicin] which results in increased chemical synthesis of daunorubicinol (PMID 25541467)
- CBR1 results in increased metabolism of Daunorubicin (PMID 20670211)
- [CBR1 results in increased metabolism of Daunorubicin] which results in increased chemical synthesis of daunorubicinol (PMID 20670211)
- [Curcumin binds to and results in decreased activity of CBR1 protein] which results in decreased reduction of Daunorubicin (PMID 25541467)
- [[Curcumin binds to and results in decreased activity of CBR1 protein] which results in decreased reduction of Daunorubicin] which results in decreased chemical synthesis of daunorubicinol (PMID 25541467)
- isoxanthohumol inhibits the reaction [CBR1 protein results in increased metabolism of Daunorubicin] (PMID 30849340)
- [S-Nitrosoglutathione binds to CBR1 protein] inhibits the reaction [CBR1 protein results in increased metabolism of Daunorubicin] (PMID 23295225)
- xanthohumol inhibits the reaction [CBR1 protein results in increased metabolism of Daunorubicin] (PMID 30849340)
- CBR3 gene SNP affects the susceptibility to Daunorubicin (PMID 20007405)
- CBR3 protein affects the metabolism of Daunorubicin (PMID 20007405)
- CBR3 protein alternative form affects the metabolism of Daunorubicin (PMID 20007405)
- CDH13 affects the susceptibility to Daunorubicin (PMID 17545624)
- CLYBL affects the susceptibility to Daunorubicin (PMID 17545624)
- CMC2 affects the susceptibility to Daunorubicin (PMID 17545624)
- CMIP affects the susceptibility to Daunorubicin (PMID 17545624)
- 4-(4-fluorophenyl)-2-(4-hydroxyphenyl)-5-(4-pyridyl)imidazole inhibits the reaction [Daunorubicin results in decreased phosphorylation of CREB1 protein] (PMID 34963561)
- Okadaic Acid inhibits the reaction [Daunorubicin results in decreased phosphorylation of CREB1 protein] (PMID 34963561)
- CWC27 affects the susceptibility to Daunorubicin (PMID 17545624)
- CYP1B1 affects the susceptibility to Daunorubicin (PMID 18451141)
- Daunorubicin inhibits the reaction [EGF protein results in increased abundance of Diglycerides] (PMID 11082532)
- Sirolimus inhibits the reaction [Daunorubicin results in increased phosphorylation of EIF4EBP1 protein] (PMID 21898527)
- GAPT affects the susceptibility to Daunorubicin (PMID 17545624)
- GPC5 affects the susceptibility to Daunorubicin (PMID 17545624)
- GSTM1 gene polymorphism affects the susceptibility to Daunorubicin (PMID 15713801)
- HNRNPD affects the susceptibility to Daunorubicin (PMID 18451141)
- IKBKE affects the susceptibility to Daunorubicin (PMID 18451141)
- ILKAP affects the susceptibility to Daunorubicin (PMID 17545624)
- INPP4B affects the susceptibility to Daunorubicin (PMID 17545624)
- KIF1A affects the susceptibility to Daunorubicin (PMID 17545624)
- LSAMP affects the susceptibility to Daunorubicin (PMID 17545624)
- LUZP2 affects the susceptibility to Daunorubicin (PMID 17545624)
- MAP1B affects the susceptibility to Daunorubicin (PMID 17545624)
- MAP2K1 protein inhibits the reaction [Daunorubicin results in decreased expression of SP1 protein] (PMID 34963561)
- MAP2K1 protein inhibits the reaction [Daunorubicin results in decreased phosphorylation of MAPK1 protein] (PMID 34963561)
- MAP2K1 protein inhibits the reaction [Daunorubicin results in decreased phosphorylation of MAPK3 protein] (PMID 34963561)
- Acetylcysteine inhibits the reaction [Daunorubicin results in decreased phosphorylation of MAPK1 protein] (PMID 34963561)
- Acetylcysteine inhibits the reaction [Daunorubicin results in decreased phosphorylation of MAPK3 protein] (PMID 34963561)
- 4-(4-fluorophenyl)-2-(4-hydroxyphenyl)-5-(4-pyridyl)imidazole inhibits the reaction [Daunorubicin results in decreased expression of MCL1 mRNA] (PMID 34963561)
- 4-(4-fluorophenyl)-2-(4-hydroxyphenyl)-5-(4-pyridyl)imidazole inhibits the reaction [Daunorubicin results in decreased expression of MCL1 protein] (PMID 34963561)
- benzyloxycarbonylleucyl-leucyl-leucine aldehyde inhibits the reaction [Daunorubicin results in decreased expression of MCL1 protein] (PMID 34963561)
- SP1 protein inhibits the reaction [Daunorubicin results in decreased expression of MCL1 protein] (PMID 34963561)
- MIR21 results in decreased susceptibility to Daunorubicin (PMID 21187093)
- Sirolimus inhibits the reaction [Daunorubicin results in increased phosphorylation of MTOR protein] (PMID 21898527)
- Daunorubicin inhibits the reaction [Chenodeoxycholic Acid promotes the reaction [NR1H4 protein affects the localization of NCOA2 protein]] (PMID 25257666)
- NGEF affects the susceptibility to Daunorubicin (PMID 17545624)
- Nocodazole inhibits the reaction [NPC1 protein results in increased secretion of Daunorubicin] (PMID 16174794)
- NPC1 affects the susceptibility to Daunorubicin (PMID 16174794)
- NPC1 protein results in increased secretion of Daunorubicin (PMID 16174794)
- Progesterone inhibits the reaction [NPC1 protein results in increased secretion of Daunorubicin] (PMID 16174794)
- Daunorubicin inhibits the reaction [Chenodeoxycholic Acid results in increased activity of NR1H4 protein] (PMID 25257666)
- Daunorubicin inhibits the reaction [pregna-4,17-diene-3,16-dione results in decreased activity of NR1H4 protein] (PMID 25257666)
- [Daunorubicin co-treated with TNFSF10 protein] results in increased cleavage of PARP1 protein (PMID 12780785)
- PIK3R1 affects the susceptibility to Daunorubicin (PMID 17545624)
- [Daunorubicin results in increased abundance of Ceramides] which results in increased secretion of PLAT protein (PMID 11107162)
- PPP1R13L results in decreased susceptibility to Daunorubicin (PMID 19299014)
- 4-(4-fluorophenyl)-2-(4-hydroxyphenyl)-5-(4-pyridyl)imidazole inhibits the reaction [Daunorubicin results in increased expression of PPP2CA protein] (PMID 34963561)
- PRKCZ protein results in decreased susceptibility to Daunorubicin (PMID 21863889)
- PSME2P3 affects the susceptibility to Daunorubicin (PMID 17545624)
- PTEN results in increased susceptibility to Daunorubicin (PMID 21187093)
- RANBP17 affects the susceptibility to Daunorubicin (PMID 17545624)
- [Daunorubicin co-treated with Magnetite Nanoparticles] results in decreased expression of RELA protein (PMID 21518493)
- Sirolimus inhibits the reaction [Daunorubicin results in increased phosphorylation of RPS6KB1 protein] (PMID 21898527)
- [Daunorubicin results in increased abundance of Ceramides] which results in decreased secretion of SERPINE1 protein (PMID 11107162)
- fumonisin B1 inhibits the reaction [Daunorubicin results in decreased expression of SERPINE1 protein] (PMID 11336794)
- SKIP affects the susceptibility to Daunorubicin (PMID 17545624)
- Daunorubicin inhibits the reaction [SLC22A16 protein results in increased uptake of Doxorubicin] (PMID 15963465)
- SLIT3 affects the susceptibility to Daunorubicin (PMID 17545624)
- SMPD3 results in increased susceptibility to Daunorubicin (PMID 19698806)
- benzyloxycarbonylleucyl-leucyl-leucine aldehyde inhibits the reaction [Daunorubicin results in decreased expression of SP1 protein] (PMID 34963561)
- SP110 affects the susceptibility to Daunorubicin (PMID 17545624)
- SPMIP2 affects the susceptibility to Daunorubicin (PMID 17545624)
- TAGLN3 affects the susceptibility to Daunorubicin (PMID 17545624)
- TAP2 affects the susceptibility to Daunorubicin (PMID 18451141)
- TM4SF20 affects the susceptibility to Daunorubicin (PMID 17545624)
- Daunorubicin promotes the reaction [TNFSF10 results in increased expression of TNFRSF10A mRNA] (PMID 17204177)
- Daunorubicin promotes the reaction [TNFSF10 results in increased expression of TNFRSF10B mRNA] (PMID 17204177)
- [Daunorubicin co-treated with Magnetite Nanoparticles] results in increased activity of TP53 protein (PMID 21518493)
- Daunorubicin results in increased phosphorylation of and results in increased expression of TP53 protein (PMID 23872705)
- TYMS gene polymorphism affects the susceptibility to Daunorubicin (PMID 15713801)
- VDR gene polymorphism affects the susceptibility to Daunorubicin (PMID 15713801)
- ZBTB20 affects the susceptibility to Daunorubicin (PMID 17545624)

Effects on cell and tissue processes:
- cadmium telluride promotes the reaction [Daunorubicin results in increased apoptotic DNA fragmentation], in Tumor Cells, Cultured (PMID 21711951)
- Daunorubicin results in increased apoptotic DNA fragmentation, in Tumor Cells, Cultured (PMID 21711951)
- Daunorubicin results in increased apoptotic DNA fragmentation, in HeLa Cells (PMID 7688510)
- Daunorubicin results in increased apoptotic DNA fragmentation, in Jurkat Cells (PMID 12370496)
- Daunorubicin results in increased apoptotic DNA fragmentation, in HL-60 Cells (PMID 12370496)
- Daunorubicin results in increased apoptotic DNA fragmentation, in Hep G2 Cells (PMID 27780733)
- Daunorubicin results in increased apoptotic DNA fragmentation, in Lung, Cell Line, Tumor (PMID 27780733)
- Daunorubicin results in increased apoptotic DNA fragmentation, in Ovary, Cell Line, Tumor (PMID 27780733)
- 2-(4-morpholinyl)-8-phenyl-4H-1-benzopyran-4-one inhibits the reaction [Daunorubicin results in increased apoptotic process], in HT29 Cells (PMID 18789402)
- 2-(4-morpholinyl)-8-phenyl-4H-1-benzopyran-4-one promotes the reaction [Daunorubicin results in increased apoptotic process], in U937 Cells (PMID 10386580)
- Acetylcysteine inhibits the reaction [Daunorubicin results in increased apoptotic process], in Blood Cells, HL-60 Cells (PMID 10353256)
- cadmium telluride promotes the reaction [Daunorubicin results in increased apoptotic process], in Tumor Cells, Cultured (PMID 21711951)
- Caffeine inhibits the reaction [Daunorubicin results in increased apoptotic process], in Bone Marrow, Cell Line, Tumor (PMID 7593128)
- CAT protein inhibits the reaction [Daunorubicin results in increased apoptotic process], in Blood Cells, HL-60 Cells (PMID 10353256)
- Cycloheximide affects the reaction [Daunorubicin results in increased apoptotic process], in HeLa Cells (PMID 7688510)
- [Daunorubicin co-treated with TNFSF10 protein] results in increased apoptotic process, in Tumor Cells, Cultured (PMID 12780785)
- Daunorubicin promotes the reaction [Sodium Salicylate results in increased apoptotic process], in Cell Line, Tumor (PMID 10090950)
- Daunorubicin results in increased apoptotic process, in Blood Cells, HL-60 Cells (PMID 10353256)
- Daunorubicin results in increased apoptotic process, in U937 Cells (PMID 10386580, 7634330)
- Daunorubicin results in increased apoptotic process, in Blood, Lymphocytes (PMID 10766178)
- Daunorubicin results in increased apoptotic process, in Epidermis, Tumor Cells, Cultured (PMID 11082532)
- Daunorubicin results in increased apoptotic process, in Jurkat Cells (PMID 12581216)
- Daunorubicin results in increased apoptotic process, in Fibroblasts, Cells, Cultured (PMID 17965967)
- Daunorubicin results in increased apoptotic process, in Mesenchymal Stem Cells, Cells, Cultured (PMID 20723315)
- Daunorubicin results in increased apoptotic process, in Tumor Cells, Cultured (PMID 21711951)
- Daunorubicin results in increased apoptotic process, in HeLa Cells (PMID 7688510)
- Daunorubicin results in increased apoptotic process, in HL-60 Cells (PMID 10098741)
- Daunorubicin results in increased apoptotic process, in Blood Cells (PMID 10779437)
- Daunorubicin results in increased apoptotic process, in Lymphocytes, Tumor Cells, Cultured (PMID 15878982)
- Daunorubicin results in increased apoptotic process, in Bone Marrow, Cell Line, Tumor (PMID 7593128)
- Daunorubicin results in increased apoptotic process, in Hep G2 Cells (PMID 27780733)
- Daunorubicin results in increased apoptotic process, in Ovary, Cell Line, Tumor (PMID 27780733)
- Daunorubicin results in increased apoptotic process, in K562 Cells (PMID 34963561)
- Deferoxamine inhibits the reaction [Daunorubicin results in increased apoptotic process], in Blood Cells, HL-60 Cells (PMID 10353256)
- fumonisin B1 inhibits the reaction [Daunorubicin results in increased apoptotic process], in U937 Cells (PMID 7634330)
- fumonisin B1 inhibits the reaction [Daunorubicin results in increased apoptotic process], in Blood Cells (PMID 10779437)
- Lipopolysaccharides inhibits the reaction [Daunorubicin results in increased apoptotic process], in HT29 Cells (PMID 18789402)
- Mercaptoethanol inhibits the reaction [Daunorubicin results in increased apoptotic process], in Blood Cells, HL-60 Cells (PMID 10353256)
- N,N'-diphenyl-4-phenylenediamine inhibits the reaction [Daunorubicin results in increased apoptotic process], in Blood Cells, HL-60 Cells (PMID 10353256)
- phenyl-N-tert-butylnitrone inhibits the reaction [Daunorubicin results in increased apoptotic process], in Blood Cells, HL-60 Cells (PMID 10353256)
- pyrrolidine dithiocarbamic acid inhibits the reaction [Daunorubicin results in increased apoptotic process], in Blood Cells, HL-60 Cells (PMID 10353256)
- pyrrolidine dithiocarbamic acid inhibits the reaction [Daunorubicin results in increased apoptotic process], in HT29 Cells (PMID 18789402)
- RELA protein inhibits the reaction [Sirolimus promotes the reaction [Daunorubicin results in increased apoptotic process]], in Jurkat Cells (PMID 15878982)
- Sirolimus inhibits the reaction [Lipopolysaccharides inhibits the reaction [Daunorubicin results in increased apoptotic process]], in HT29 Cells (PMID 18789402)
- Sirolimus promotes the reaction [Daunorubicin results in increased apoptotic process], in Lymphocytes, Tumor Cells, Cultured (PMID 15878982)
- venetoclax promotes the reaction [Daunorubicin results in increased apoptotic process], in K562 Cells (PMID 34963561)
- Vitamin E inhibits the reaction [Daunorubicin results in increased apoptotic process], in Blood Cells, HL-60 Cells (PMID 10353256)
- Wortmannin promotes the reaction [Daunorubicin results in increased apoptotic process], in U937 Cells (PMID 10386580)
- Caffeine inhibits the reaction [Daunorubicin results in decreased cell cycle], in Bone Marrow, Cell Line, Tumor (PMID 7593128)
- Daunorubicin results in decreased cell cycle, in HeLa Cells (PMID 7688510)
- Daunorubicin results in decreased cell cycle, in Bone Marrow, Cell Line, Tumor (PMID 7593128)
- [Cyclosporine results in increased susceptibility to Daunorubicin] which results in increased cell death, in Larynx, Cell Line, Tumor (PMID 7579561)
- Daunorubicin results in increased cell death, in Jurkat Cells (PMID 12370496)
- Daunorubicin results in increased cell death, in HL-60 Cells (PMID 12370496)
- Daunorubicin results in increased cell death, in Thorax, Cell Line, Tumor (PMID 24518598)
- Daunorubicin results in increased cell death, in Lung, Cell Line, Tumor (PMID 24518598)
- Daunorubicin results in increased cell death, in Larynx, Cell Line, Tumor (PMID 24518598)
- [Tacrolimus results in increased susceptibility to Daunorubicin] which results in increased cell death, in Larynx, Cell Line, Tumor (PMID 7579561)
- AKR1C3 protein inhibits the reaction [Daunorubicin results in decreased cell growth], in HCT116 Cells (PMID 29992508)
- Daunorubicin results in decreased cell growth, in HCT116 Cells (PMID 29992508)
- dinaciclib inhibits the reaction [AKR1C3 protein inhibits the reaction [Daunorubicin results in decreased cell growth]], in HCT116 Cells (PMID 29992508)
- [dinaciclib inhibits the reaction [AKR1C3 protein results in decreased susceptibility to Daunorubicin]] which results in decreased cell growth, in HCT116 Cells (PMID 29992508)
- Daunorubicin promotes the reaction [Dexrazoxane results in decreased cell population proliferation], in HL-60 Cells (PMID 28941780)
- Daunorubicin promotes the reaction [(+)-JQ1 compound results in decreased cell population proliferation], in Blood, Cell Line, Tumor (PMID 24403256)
- Daunorubicin promotes the reaction [Niclosamide results in decreased cell population proliferation], in HL-60 Cells (PMID 20215516)
- Daunorubicin promotes the reaction [Niclosamide results in decreased cell population proliferation], in U937 Cells (PMID 20215516)
- Daunorubicin results in decreased cell population proliferation, in Mesenchymal Stem Cells, Cells, Cultured (PMID 20723315)
- Daunorubicin results in decreased cell population proliferation, in Blood, Cell Line, Tumor (PMID 24930440)
- Daunorubicin results in decreased cell population proliferation, in Jurkat Cells (PMID 24930440)
- Daunorubicin results in decreased cell population proliferation, in Hep G2 Cells (PMID 27780733)
- Daunorubicin results in decreased cell population proliferation, in Lung, Cell Line, Tumor (PMID 27780733)
- Daunorubicin results in decreased cell population proliferation, in Ovary, Cell Line, Tumor (PMID 27780733)
- Daunorubicin results in decreased cell population proliferation, in HL-60 Cells (PMID 28941780)
- [Dexrazoxane analog co-treated with Daunorubicin] results in decreased cell population proliferation, in HL-60 Cells (PMID 28941780)
- Dexrazoxane promotes the reaction [Daunorubicin results in decreased cell population proliferation], in HL-60 Cells (PMID 28941780)
- [4-(4-fluorophenyl)-2-(4-hydroxyphenyl)-5-(4-pyridyl)imidazole co-treated with AKT1 protein] inhibits the reaction [Daunorubicin results in decreased cellular metabolic process], in K562 Cells (PMID 34963561)
- [4-(4-fluorophenyl)-2-(4-hydroxyphenyl)-5-(4-pyridyl)imidazole co-treated with MAP2K1 protein] inhibits the reaction [Daunorubicin results in decreased cellular metabolic process], in K562 Cells (PMID 34963561)
- 4-(4-fluorophenyl)-2-(4-hydroxyphenyl)-5-(4-pyridyl)imidazole inhibits the reaction [Daunorubicin results in decreased cellular metabolic process], in K562 Cells (PMID 34963561)
- Acetylcysteine inhibits the reaction [Daunorubicin results in decreased cellular metabolic process], in K562 Cells (PMID 34963561)
- AKR1C3 protein inhibits the reaction [Daunorubicin results in decreased cellular metabolic process], in HCT116 Cells (PMID 35972551)
- AKT1 protein inhibits the reaction [Daunorubicin results in decreased cellular metabolic process], in K562 Cells (PMID 34963561)
- bisphenol A inhibits the reaction [Daunorubicin results in decreased cellular metabolic process], in HL-60 Cells (PMID 31714645)
- butylbenzyl phthalate inhibits the reaction [Daunorubicin results in decreased cellular metabolic process], in U937 Cells (PMID 31629899)
- [butylbenzyl phthalate results in decreased susceptibility to Daunorubicin] which results in increased cellular metabolic process, in U937 Cells (PMID 31629899)
- Daunorubicin promotes the reaction [enasidenib results in decreased cellular metabolic process], in HCT116 Cells (PMID 35972551)
- Daunorubicin promotes the reaction [Imatinib Mesylate results in decreased cellular metabolic process], in K562 Cells (PMID 34963561)
- Daunorubicin promotes the reaction [pinostrobin results in decreased cellular metabolic process], in Blood, Cell Line, Tumor (PMID 37164308)
- Daunorubicin results in decreased cellular metabolic process, in U937 Cells (PMID 31629899)
- Daunorubicin results in decreased cellular metabolic process, in HL-60 Cells (PMID 31714645)
- Daunorubicin results in decreased cellular metabolic process, in HCT116 Cells (PMID 32588086, 35972551)
- Daunorubicin results in decreased cellular metabolic process, in Macrophages, Cell Line, Tumor (PMID 33025066)
- Daunorubicin results in decreased cellular metabolic process, in K562 Cells (PMID 34963561)
- Daunorubicin results in decreased cellular metabolic process, in A549 Cells (PMID 35972551)
- Daunorubicin results in decreased cellular metabolic process, in Myeloid Cells, Cell Line, Tumor (PMID 35972551)
- Daunorubicin results in decreased cellular metabolic process, in Blood, Cell Line, Tumor (PMID 37164308)
- enasidenib inhibits the reaction [AKR1C3 protein inhibits the reaction [Daunorubicin results in decreased cellular metabolic process]], in HCT116 Cells (PMID 35972551)
- enasidenib promotes the reaction [Daunorubicin results in decreased cellular metabolic process], in HCT116 Cells (PMID 35972551)
- enasidenib promotes the reaction [Daunorubicin results in decreased cellular metabolic process], in A549 Cells (PMID 35972551)
- enasidenib promotes the reaction [Daunorubicin results in decreased cellular metabolic process], in Myeloid Cells, Cell Line, Tumor (PMID 35972551)
- IL4 protein inhibits the reaction [bisphenol A inhibits the reaction [Daunorubicin results in decreased cellular metabolic process]], in HL-60 Cells (PMID 31714645)
- IL6 protein affects the reaction [bisphenol A inhibits the reaction [Daunorubicin results in decreased cellular metabolic process]], in HL-60 Cells (PMID 31714645)
- Imatinib Mesylate promotes the reaction [Daunorubicin results in decreased cellular metabolic process], in K562 Cells (PMID 34963561)
- MAP2K1 protein inhibits the reaction [Daunorubicin results in decreased cellular metabolic process], in K562 Cells (PMID 34963561)
- MCL1 protein inhibits the reaction [Daunorubicin results in decreased cellular metabolic process], in K562 Cells (PMID 34963561)
- midostaurin promotes the reaction [Daunorubicin results in decreased cellular metabolic process], in Macrophages, Cell Line, Tumor (PMID 33025066)
- NOX4 protein affects the reaction [Daunorubicin results in decreased cellular metabolic process], in K562 Cells (PMID 34963561)
- pinostrobin promotes the reaction [Daunorubicin results in decreased cellular metabolic process], in Blood, Cell Line, Tumor (PMID 37164308)
- Tretinoin promotes the reaction [Daunorubicin results in decreased cellular metabolic process], in HCT116 Cells (PMID 32588086)
- venetoclax promotes the reaction [Daunorubicin results in decreased cellular metabolic process], in K562 Cells (PMID 34963561)
- Daunorubicin results in increased cellular senescence, in Fibroblasts, Cell Line (PMID 21212465)
- [AKR1C3 protein affects daunorubicin metabolic process] which results in increased metabolism of Daunorubicin, in HCT116 Cells (PMID 33025066)
- [bufalin affects daunorubicin metabolic process] which results in increased abundance of Daunorubicin, in A549 Cells (PMID 36924737)
- midostaurin inhibits the reaction [[AKR1C3 protein affects daunorubicin metabolic process] which results in increased metabolism of Daunorubicin], in HCT116 Cells (PMID 33025066)
- [sodium arsenite affects daunorubicin metabolic process] which results in decreased abundance of Daunorubicin, in Hep G2 Cells (PMID 38734222)
- [midostaurin results in increased daunorubicin transport] which results in increased uptake of Daunorubicin, in Macrophages, Cell Line, Tumor (PMID 33025066)
- [zosuquidar trihydrochloride results in increased daunorubicin transport] which results in increased uptake of Daunorubicin, in Macrophages, Cell Line, Tumor (PMID 33025066)
- [[zosuquidar trihydrochloride results in increased daunorubicin transport] which results in increased uptake of Daunorubicin] which results in increased chemical synthesis of daunorubicinol, in Macrophages, Cell Line, Tumor (PMID 33025066)
- Daunorubicin results in decreased leukocyte chemotaxis, in Neutrophils (PMID 3973653)
- Daunorubicin promotes the reaction [EHT 1864 results in increased negative regulation of cell population proliferation], in Myeloid Cells, Cell Line, Tumor (PMID 35331739)
- Daunorubicin results in increased negative regulation of cell population proliferation, in Myeloid Cells, Cell Line, Tumor (PMID 35331739)
- Daunorubicin results in increased negative regulation of cell population proliferation, in HL-60 Cells (PMID 38290791)
- Dexrazoxane promotes the reaction [Daunorubicin results in increased negative regulation of cell population proliferation], in HL-60 Cells (PMID 38290791)
- EHT 1864 promotes the reaction [Daunorubicin results in increased negative regulation of cell population proliferation], in Myeloid Cells, Cell Line, Tumor (PMID 35331739)
- XK 469 promotes the reaction [Daunorubicin results in increased negative regulation of cell population proliferation], in HL-60 Cells (PMID 38290791)
- Daunorubicin results in increased negative regulation of G2/M transition of mitotic cell cycle, in Ovary, Cell Line, Tumor (PMID 29066354)
- Daunorubicin results in increased negative regulation of G2/M transition of mitotic cell cycle, in A549 Cells (PMID 29066354)
- Daunorubicin results in increased negative regulation of G2/M transition of mitotic cell cycle, in Hep G2 Cells (PMID 29066354)
- [[midostaurin results in increased xenobiotic transport] which results in increased transport of Daunorubicin] which results in increased nuclear transport, in Macrophages, Cell Line, Tumor, Cell Nucleus (PMID 33025066)
- Daunorubicin results in increased positive regulation of apoptotic process, in Ovary, Cell Line, Tumor (PMID 29066354)
- Daunorubicin results in increased positive regulation of apoptotic process, in A549 Cells (PMID 29066354)
- Daunorubicin results in increased positive regulation of apoptotic process, in Hep G2 Cells (PMID 29066354)
- [Daunorubicin results in increased susceptibility to EHT 1864] which results in increased positive regulation of apoptotic process, in Myeloid Cells, Cell Line, Tumor (PMID 35331739)
- [EHT 1864 results in increased susceptibility to Daunorubicin] which results in increased positive regulation of apoptotic process, in Myeloid Cells, Cell Line, Tumor (PMID 35331739)
- Daunorubicin results in increased positive regulation of cell death, in MCF-7 Cells (PMID 9582369)
- 5-Methoxypsoralen promotes the reaction [Daunorubicin results in decreased positive regulation of cell population proliferation], in Stomach, Cell Line, Tumor (PMID 29079042)
- 5-Methoxypsoralen promotes the reaction [Daunorubicin results in decreased positive regulation of cell population proliferation], in Ovary, Cell Line, Tumor (PMID 29079042)
- Daunorubicin results in decreased positive regulation of cell population proliferation, in HL-60 Cells (PMID 27816693)
- Daunorubicin results in decreased positive regulation of cell population proliferation, in Stomach, Cell Line, Tumor (PMID 29079042)
- Daunorubicin results in decreased positive regulation of cell population proliferation, in Ovary, Cell Line, Tumor (PMID 29079042)
- linsidomine affects the reaction [Daunorubicin results in decreased positive regulation of cell population proliferation], in HL-60 Cells (PMID 27816693)
- Methoxsalen promotes the reaction [Daunorubicin results in decreased positive regulation of cell population proliferation], in Stomach, Cell Line, Tumor (PMID 29079042)
- Methoxsalen promotes the reaction [Daunorubicin results in decreased positive regulation of cell population proliferation], in Ovary, Cell Line, Tumor (PMID 29079042)
- Daunorubicin results in increased positive regulation of NF-kappaB transcription factor activity, in MCF-7 Cells (PMID 9582369)
- Daunorubicin results in increased positive regulation of proteasomal protein catabolic process, in Ovary, Cell Line, Tumor (PMID 29066354)
- Daunorubicin results in increased positive regulation of proteasomal protein catabolic process, in Hep G2 Cells (PMID 29066354)
- Daunorubicin results in increased positive regulation of reactive oxygen species biosynthetic process, in PC-3 Cells (PMID 31433962)
- Acetylcysteine inhibits the reaction [[Daunorubicin affects reactive oxygen species metabolic process] which results in increased abundance of Reactive Oxygen Species], in K562 Cells (PMID 34963561)
- Daunorubicin affects reactive oxygen species metabolic process, in K562 Cells (PMID 34963561)
- [Daunorubicin affects reactive oxygen species metabolic process] which results in increased abundance of Reactive Oxygen Species, in K562 Cells (PMID 34963561)
- Daunorubicin affects regulation of mitochondrial membrane potential, in Fibroblasts, Cells, Cultured (PMID 17965967)
- Daunorubicin affects regulation of mitochondrial membrane potential, in K562 Cells, Mitochondria (PMID 34963561)
- MCL1 protein inhibits the reaction [Daunorubicin affects regulation of mitochondrial membrane potential], in K562 Cells, Mitochondria (PMID 34963561)
- venetoclax affects the reaction [Daunorubicin affects regulation of mitochondrial membrane potential], in K562 Cells, Mitochondria (PMID 34963561)
- [Doxorubicin results in decreased response to antineoplastic agent] which results in decreased susceptibility to Daunorubicin, in HL-60 Cells (PMID 27736728)
- [EHT 1864 results in increased response to antineoplastic agent] which results in increased susceptibility to Daunorubicin, in Myeloid Cells, Cell Line, Tumor (PMID 35331739)
- [5-Methoxypsoralen results in decreased xenobiotic export from cell] which results in decreased export of Daunorubicin, in Stomach, Cell Line, Tumor (PMID 29079042)
- [5-Methoxypsoralen results in decreased xenobiotic export from cell] which results in decreased export of Daunorubicin, in Ovary, Cell Line, Tumor (PMID 29079042)
- [Methoxsalen results in decreased xenobiotic export from cell] which results in decreased export of Daunorubicin, in Stomach, Cell Line, Tumor (PMID 29079042)
- [Methoxsalen results in decreased xenobiotic export from cell] which results in decreased export of Daunorubicin, in Ovary, Cell Line, Tumor (PMID 29079042)
- [midostaurin results in increased xenobiotic transport] which results in increased transport of Daunorubicin, in Macrophages, Cell Line, Tumor, Cell Nucleus (PMID 33025066)
